CAS5 regulon (part 2 of 4)
Candida albicans SC5314, YEASTRACT+

Systematic name: C4_01190W_A
Product: Cas5p
Targets: 5324 genes: 592 with DNA binding evidence, 5324 with expression evidence, 592 with both
Sign: positive means that the factor raises the gene's expression

CR_07160C_A, CR_07470W_A, CR_07480W_A, CSH1, CSP37, CTA2, CTR1, CUE5, CWH8, DAK2, DBF2, DDR48, DSE1, EBP1, ECM4, ENG1, ENO1, ERG3, FBA1, FCR1, FET31, FET34, FGR29, FGR41, FMP27,
FOX2, FRP3, FTR1, GAD1, GAL4, GDB1, GDE1, GIN4, GIT1, GIT3, GLK1, GLK4, GPH1, GPM1, GPM2, GSY1, HAP43, HGT6, HGT7, HGT8, HHF1, HHF22, HHT2, HHT21, HSP12,
HSP70, IQG1, ISN1, KEX2, KIP2, LAT1, LIP8, MAF1, MET1, MET10, MET4, MSH2, MSN4, MUM2, NRG1, OPT7, OSM2, PCL1, PCL2, PDC11, PDR16, PEX3, PFK1, PFK2, PGA38,
PGA6, PGA62, PGI1, PGK1, PHO100, PHO112, PHO113, PHO81, PHO84, PIL1, PIR1, PLB1, PLB4.5, POL93, POT1, PRP13, PRX1, PST3, QDR1, RAD57, RBE1, RBT5, RBT7, RCT1, RHR2,
RIM15, RIM8, RNH35, RNR22, ROA1, ROB1, ROD1, RTA3, SCW11, SDS24, SEC61, SIM1, SIT1, KER1, SOD3, SOD4, SOU1, STB3, STF2, SUL2, SWE1, SYG1, TDH3, TFS1, TLO9,
TOS1, TPI1, TPK2, TPS2, TPS3, TRX2, TRY6, TYE7, URA4, VTC3, VTC4, WH11, WOR4, WSC4, XOG1, YDC1, YVC1, YWP1, ZCF2, ZRT2, C1_13150W_A, C2_04910W_A, C3_00020W_A, C3_00040W_A

RNA-seq analysis - WT vs TF Deletion (indirect evidence; PMID 33168610). Strain SN250. Condition: Overnight cultures were 1:50 diluted into YPD medium. After incubation at 30°C for 4 h, cells were treated with 125 ng/ml of ddH2O for 2 h, harvested, and stored at −80°C. Transcription factor gene deletion. Genes positively regulated (2223):
AAF1, AAT1, AAT22, ABD1, ABG1, ABP1, ABZ1, ACB1, ACE2, ACF2, ACO2, ADAEC, ADE1, ADE12, ADE13, ADE17, ADE2, ADE5,7, ADE6, ADE8, ADH1, ADH5, ADK1, ADP1, ADR1,
AFG3, VIP1, AFT2, AGE2, AGO1, AGP2, AGP3, AHA1, AHP1, AHP2, AIP2, AKL1, ALG1, ALG5, ALG6, ALG7, ALS1, ALS2, ALS4, ALS5, ALS6, ALS7, ALT1, ANB1, APA2,
APE3, APG7, APL2, APL4, APL5, APM4, APN1, AQY1, ARA1, ARC18, ARC40, ARE2, ARF1, ARG1, ARG8, ARG83, ARH2, ARL1, ARO1, ARO2, ARO3, ARO8, ARO9, ARP2, ARP3,
ARP4, ARP9, ARR3, ASE1, ASG1, ASG7, ASH1, ASK1, ASN1, ASR2, ATF1, ATG1, ATG15, ATM1, ATO9, ATP16, ATP2, ATX1, AVT7, AXL1, AXL2, AYR2, BAS1, BAT21, BAT22,
BCY1, BDF1, BEM1, BEM3, BFR1, BGL2, BGL22, BLP1, BMT1, BMT4, BMT5, BMT6, BMT8, BNA4, BNR1, BOI2, BRE1, BRG1, BRN1, BRO1, BUB1, BUB3, BUD14, BUD2, BUD7,
BUL1, BZZ1, C1_00020C_A, C1_00030C_A, C1_00270W_A, C1_00420W_A, C1_00810W_A, GAC1, C1_01360C_A, C1_01710W_A, C1_01750W_A, C1_01890C_A, C1_02210W_A, C1_02970W_A, C1_03120W_A, C1_03400W_A, C1_03510C_A, C1_03620C_A, C1_03750W_A, C1_03870C_A, C1_04180W_A, C1_04590W_A, C1_04700C_A, C1_05160C_A, C1_05200C_A,
C1_05540C_A, C1_06190C_A, C1_06660W_A, C1_06870C_A, C1_07160C_A, C1_07980C_A, C1_08240C_A, C1_08350C_A, C1_08490W_A, C1_08780W_A, C1_08800W_A, C1_09060C_A, C1_09210C_A, C1_09610W_A, C1_09650W_A, C1_09780C_A, C1_10090C_A, C1_10360C_A, C1_10410W_A, C1_10820C_A, C1_10840C_A, C1_11270W_A, C1_11320C_A, C1_11580W_A, C1_11670W_A,
C1_11690W_A, C1_11850W_A, CWP419, C1_12860C_A, C1_13270W_A, CGA1, C1_14320C_A, C1_14550C_A, C1_14560C_A, C1_14630C_A, C2_00060C_A, C2_00190C_A, C2_00220C_A, C2_00230W_A, C2_00270C_A, C2_00280C_A, C2_00290W_A, C2_00360C_A, C2_00390C_A, C2_00420W_A, C2_00490W_A, C2_00510W_A, C2_00540W_A, RSC58, C2_00590W_A,
C2_00650W_A, C2_00700W_A, C2_00740C_A, C2_00760C_A, C2_00770W_A, RSC4, VPS54, C2_01190C_A, C2_01250W_A, C2_01260W_A, C2_01340W_A, ENT2, C2_01420C_A, C2_01530C_A, C2_01660C_A, C2_01680C_A, C2_01720C_A, C2_01750C_A, C2_01900C_A, C2_01910W_A, C2_01920C_A, C2_01930C_A, C2_02000W_A, C2_02020W_A, C2_02050C_A,
C2_02090W_A, ZRT3, C2_02190C_A, C2_02260W_A, C2_02280W_A, C2_02390W_A, C2_02410W_A, C2_02420C_A, C2_02490C_A, C2_02500W_A, C2_02520W_A, C2_02580W_A, SDH8, BNA32, C2_02660W_A, C2_02670C_A, MUD2, C2_02870W_A, C2_02910W_A, C2_02920W_A, C2_02930C_A, BNA31, C2_03110W_A, C2_03140C_A, C2_03260W_A,
C2_03340W_A, C2_03460C_A, C2_03490C_A, C2_03530W_A, C2_03550C_A, C2_03580W_A, C2_03760C_A, C2_03780C_A, C2_03800C_A, C2_03900C_A, SNF6, C2_03970W_A, C2_04130W_A, C2_04160W_A, RIM111, C2_04300C_A, CWR1, C2_04400W_A, C2_04490W_A, C2_04620W_A, C2_04750W_A, C2_04770W_A, C2_04780W_A, C2_04850C_A, C2_04870C_A,
C2_05020W_A, C2_05060C_A, C2_05130W_A, C2_05170W_A, C2_05380W_A, C2_05530C_A, C2_05560W_A, C2_05580W_A, OSH4, C2_05770W_A, C2_05800C_A, C2_06030W_A, C2_06040C_A, C2_06490W_A, CIS302, C2_06560W_A, C2_06570C_A, SKY2, C2_06620W_A, C2_06740W_A, C2_06760C_A, C2_06770W_A, HSH49, C2_07080C_A, SNF12,
C2_07140W_A, C2_07190C_A, C2_07200W_A, C2_07270W_A, C2_07370W_A, C2_07390C_A, C2_07420W_A, C2_07440C_A, C2_07610C_A, C2_07630C_A, C2_07640W_A, C2_07650C_A, C2_07760W_A, C2_07860W_A, C2_07870C_A, C2_07980W_A, C2_08020C_A, C2_08030W_A, C2_08100W_A, C2_08160C_A, YCK22, C2_08320C_A, C2_08390W_A, C2_08450W_A, C2_08620W_A,
C2_08630C_A, C2_08720W_A, C2_08740W_A, C2_08830W_A, C2_08850C_A, C2_08910C_A, C2_08920W_A, C2_08950W_A, C2_08990C_A, C2_09040W_A, C2_09070C_A, C2_09100C_A, C2_09240C_A, C2_09280C_A, C2_09420W_A, C2_09590C_A, C2_09600C_A, C2_09620W_A, C2_09670C_A, C2_09680W_A, C2_09690C_A, C2_09710C_A, C2_09780C_A, COE1, C2_09820W_A,
C2_09870W_A, C2_09960W_A, C2_09970C_A, C2_09980W_A, C2_10000C_A, C2_10010C_A, C2_10050W_A, C2_10060C_A, C2_10200W_A, C2_10330C_A, C2_10460C_A, C2_10470C_A, C2_10600W_A, C2_10670W_A, C2_10680W_A, C2_10720C_A, C2_10850C_A, C2_10860C_A, C2_10870W_A, C3_00010C_A, C3_00030C_A, C3_00050C_A, C3_00120W_A, C3_00130C_A, C3_00140W_A,
C3_00150W_A, C3_00440W_A, C3_00470W_A, C3_00570C_A, C3_00620C_A, C3_00630W_A, C3_00680C_A, C3_00730W_A, EIS1, C3_00940W_A, C3_01070C_A, C3_01090W_A, C3_01100W_A, C3_01180C_A, C3_01190C_A, C3_01210C_A, C3_01260C_A, C3_01510W_A, C3_01540W_A, C3_01660W_A, C3_01680C_A, C3_01690W_A, C3_01720C_A, C3_01800C_A, PAL1,
C3_01950C_A, C3_01970C_A, C3_02030W_A, C3_02090C_A, C3_02120W_A, C3_02260C_A, C3_02290W_A, C3_02340W_A, C3_02410C_A, STH1, YSY6, C3_02720W_A, C3_02770C_A, C3_02920W_A, WSS1, C3_03020W_A, BET5, C3_03080W_A, C3_03100C_A, C3_03150W_A, C3_03160C_A, C3_03210W_A, C3_03230C_A, DNF1, C3_03270W_A,
C3_03370C_A, C3_03380W_A, C3_03410C_A, C3_03430C_A, C3_03510C_A, C3_03560W_A, C3_03670W_A, C3_03680W_A, C3_03930W_A, QCR6, C3_04130W_A, C3_04190W_A, C3_04360W_A, C3_04410C_A, C3_04420W_A, C3_04590W_A, C3_04620C_A, C3_04690C_A, C3_04780C_A, C3_04920C_A, NUS1, C3_04970C_A, C3_05090C_A, C3_05290C_A, C3_05300C_A,
C3_05360C_A, C3_05400C_A, C3_05510W_A, C3_05760W_A, C3_05880C_A, C3_05900W_A, HAL3, C3_06140W_A, C3_06170C_A, C3_06270C_A, C3_06280W_A, C3_06290W_A, C3_06350W_A, C3_06440W_A, C3_06490W_A, C3_06550C_A, C3_06560W_A, C3_06610W_A, C3_06680C_A, C3_06690C_A, C3_06700C_A, C3_06710W_A, C3_06750W_A, C3_06810W_A, TAF12,
C3_06860C_A, C3_06920W_A, C3_06950W_A, C3_06990W_A, C3_07050W_A, C3_07110W_A, C3_07170C_A, DRS2, C3_07280C_A, C3_07290W_A, C3_07380W_A, C3_07430W_A, C3_07450C_A, C3_07460W_A, C3_07490W_A, C3_07540C_A, C3_07670W_A, C3_07740W_A, C3_07840C_A, C3_07850W_A, C3_07910W_A, C3_07920W_A, C3_07940W_A, VMA6, C4_00030C_A,
C4_00050W_A, C4_00060W_A, C4_00070C_A, C4_00100C_A, C4_00170W_A, C4_00190W_A, C4_00210W_A, C4_00230W_A, C4_00250W_A, C4_00260W_A, C4_00320C_A, C4_00330C_A, C4_00380W_A, C4_00390W_A, C4_00410W_A, C4_00420C_A, C4_00460C_A, C4_00470C_A, C4_00500W_A, C4_00530C_A, MMM1, C4_00580W_A, C4_00590C_A, C4_00610W_A, C4_00660W_A,
C4_00680W_A, C4_00700C_A, C4_00710W_A, C4_00730C_A, C4_00740W_A, C4_00750C_A, C4_00770C_A, YPP1, C4_00820W_A, C4_00840W_A, C4_00880W_A, C4_00910C_A, C4_00920C_A, C4_00940W_A, C4_00950C_A, SMF11, C4_01020C_A, C4_01090C_A, C4_01120C_A, C4_01130C_A, C4_01140C_A, C4_01280C_A, C4_01290W_A, C4_01300W_A, C4_01420W_A,
C4_01430C_A, C4_01460C_A, C4_01470W_A, C4_01510W_A, C4_01560C_A, C4_01650C_A, C4_01660W_A, TAP42, C4_01710C_A, C4_01720C_A, C4_01730C_A, C4_01760W_A, C4_01780C_A, ATG11, C4_01800W_A, C4_01820C_A, C4_01830C_A, C4_01840C_A, C4_01910W_A, C4_01950W_A, C4_01960C_A, C4_01970W_A, C4_01990W_A, C4_02040W_A, C4_02080W_A,
GPI14, C4_02110W_A, C4_02160C_A, C4_02400C_A, C4_02420C_A, C4_02430W_A, C4_02450W_A, C4_02460W_A, PRE7, C4_02510W_A, C4_02520C_A, C4_02570C_A, C4_02580W_A, SLX4, CAC1, C4_02620C_A, C4_02670W_A, C4_02680C_A, C4_02690W_A, C4_02700W_A, C4_02720C_A, C4_02770C_A, C4_02780W_A, C4_02860W_A, C4_02880C_A,
C4_02920W_A, C4_02950C_A, C4_02960W_A, C4_03000C_A, MGM1, C4_03040W_A, C4_03050C_A, C4_03080W_A, C4_03090W_A, DNF3, C4_03130W_A, C4_03150W_A, C4_03190W_A, C4_03200C_A, C4_03230C_A, C4_03290W_A, C4_03300C_A, C4_03320W_A, CPD2, AIF1, C4_03370C_A, C4_03400W_A, C4_03410W_A, C4_03460C_A, C4_03560W_A,
C4_03580W_A, C4_03600C_A, C4_03680C_A, C4_03690C_A, C4_03700W_A, C4_03720C_A, C4_03730C_A, C4_03750C_A, C4_03770W_A, C4_03780C_A, C4_03810W_A, C4_03850W_A, C4_03860C_A, C4_03870C_A, C4_03880W_A, C4_03920W_A, C4_03930C_A, C4_03950C_A, C4_03960W_A, C4_04090C_A, C4_04120C_A, C4_04130W_A, C4_04140W_A, C4_04160W_A, C4_04180C_A,
C4_04190C_A, C4_04200C_A, C4_04230W_A, C4_04240C_A, C4_04250W_A, C4_04280C_A, C4_04300C_A, C4_04350W_A, C4_04390W_A, C4_04440W_A, SAK1, C4_04490C_A, C4_04500C_A, C4_04510W_A, OMA1, C4_04560C_A, C4_04600C_A, C4_04620C_A, C4_04650W_A, C4_04660C_A, C4_04670C_A, C4_04720W_A, C4_04750W_A, C4_04760C_A, C4_04800W_A,
C4_04820C_A, C4_04860W_A, C4_04870C_A, C4_04920W_A, C4_04930C_A, C4_04950W_A, C4_04970C_A, C4_04980W_A, HUB1, C4_05080C_A, C4_05160C_A, C4_05180C_A, PIS1, C4_05220C_A, C4_05310W_A, C4_05340W_A, C4_05360C_A, C4_05380C_A, C4_05390W_A, C4_05440C_A, C4_05590W_A, SEG1, C4_05620C_A, C4_05630W_A, C4_05640C_A,
C4_05730W_A, C4_05740C_A, C4_05790W_A, C4_05800C_A, C4_05810W_A, C4_05820W_A, C4_05850C_A, C4_05860W_A, C4_05890W_A, C4_05900C_A, C4_05970W_A, C4_05980C_A, REV1, C4_06040W_A, MZT1, C4_06090C_A, NUM11, C4_06140C_A, C4_06160W_A, C4_06170C_A, C4_06200W_A, C4_06230C_A, C4_06240W_A, C4_06280C_A, C4_06290W_A,
C4_06420W_A, C4_06440C_A, C4_06450W_A, TCA17, C4_06470W_A, C4_06650W_A, C4_06660W_A, C4_06670W_A, C4_06680C_A, C4_06690C_A, C4_06730C_A, C4_06740C_A, C4_06770W_A, RVB1, C4_06810C_A, C4_06840W_A, C4_06860C_A, SEM1, C4_06940C_A, C4_06950W_A, C4_06960W_A, MNN46, C4_07010C_A, C4_07080C_A, BRR2,
C4_07130W_A, C4_07170C_A, C4_07200C_A, C4_07210W_A, C4_07220C_A, C4_07240W_A, C5_00040C_A, C5_00050W_A, C5_00080C_A, C5_00090C_A, C5_00100C_A, C5_00170W_A, EIP1, C5_00380W_A, C5_00390C_A, C5_00400C_A, C5_00580W_A, C5_00750C_A, C5_00760W_A, C5_00780C_A, C5_00800C_A, C5_00840W_A, C5_01000C_A, C5_01050C_A, C5_01070C_A,
PPR4, C5_01170W_A, C5_01220W_A, C5_01290C_A, C5_01300C_A, C5_01350W_A, C5_01410C_A, C5_01420W_A, C5_01440C_A, C5_01490C_A, C5_01530C_A, C5_01590W_A, INP54, C5_01960C_A, C5_02040W_A, C5_02110W_A, PRE4, SRG1, C5_02390C_A, C5_02450W_A, C5_02500C_A, C5_02510C_A, C5_02560C_A, C5_02580W_A, C5_02640W_A,
C5_02680W_A, HIR2, C5_02800C_A, C5_02810W_A, C5_02830W_A, C5_02850W_A, SPT8, C5_03100C_A, C5_03140C_A, C5_03170C_A, LSM7, C5_03460C_A, C5_03510C_A, C5_03560W_A, C5_03570W_A, C5_03800W_A, C5_03830C_A, C5_03870C_A, C5_03940C_A, C5_03950W_A, C5_03960W_A, C5_04050W_A, C5_04170W_A, C5_04180W_A, C5_04260W_A,
C5_04300C_A, C5_04310W_A, C5_04360C_A, C5_04410C_A, C5_04540C_A, C5_04550W_A, C5_04620C_A, C5_04710W_A, C5_04720C_A, C5_04860C_A, C5_04870W_A, C5_05020C_A, C5_05040W_A, C5_05070W_A, C5_05140W_A, C5_05200C_A, C5_05210W_A, C5_05360C_A, C5_05440C_A, C5_05510C_A, C6_00190W_A, C6_00210W_A, C6_00240C_A, C6_00250W_A, C6_00260W_A,
C6_00270W_A, C6_00290W_A, C6_00310W_A, OCT1, C6_00360C_A, C6_00390W_A, C6_00400C_A, C6_00430C_A, C6_00700C_A, C6_00710W_A, C6_00770C_A, C6_00800C_A, C6_00810C_A, GPX31, C6_00890W_A, AIP5, C6_00980C_A, C6_01020W_A, C6_01050W_A, C6_01220C_A, C6_01300W_A, C6_01360W_A, C6_01370W_A, C6_01380C_A, C6_01470W_A,
C6_01520W_A, C6_01550C_A, C6_01560W_A, C6_01590W_A, C6_01620W_A, C6_01750C_A, C6_01780C_A, C6_01850W_A, C6_02030C_A, SLM2, C6_02160W_A, C6_02190C_A, C6_02200C_A, C6_02210W_A, C6_02280W_A, C6_02300C_A, C6_02310W_A, C6_02420W_A, C6_02490C_A, C6_02530C_A, C6_02540C_A, C6_02550W_A, C6_02560W_A, C6_02580W_A, VPS9,
C6_02640C_A, C6_02650C_A, C6_02680W_A, C6_02720C_A, C6_02790C_A, C6_02930W_A, C6_02980C_A, C6_03050C_A, C6_03150C_A, C6_03180C_A, C6_03290W_A, C6_03300C_A, C6_03320W_A, C6_03330C_A, C6_03370W_A, C6_03460W_A, C6_03470W_A, C6_03520C_A, C6_03540W_A, C6_03550C_A, C6_03620C_A, C6_03780C_A, C6_03820C_A, C6_03950C_A, C6_03960W_A,
C6_04050W_A, C6_04100W_A, C6_04110W_A, C6_04120C_A, C6_04250W_A, C6_04280W_A, C6_04340W_A, C6_04370W_A, C6_04470C_A, C6_04480C_A, C6_04510C_A, C6_04550C_A, C6_04560W_A, C6_04650W_A, C7_00010C_A, C7_00030W_A, C7_00060C_A, C7_00070C_A, C7_00130W_A, C7_00200W_A, C7_00230W_A, C7_00240W_A, C7_00250C_A, C7_00260C_A, C7_00270W_A,
C7_00300W_A, C7_00310C_A, C7_00340C_A, C7_00350C_A, C7_00420C_A, C7_00430W_A, CTR9, C7_00590W_A, INP52, C7_00760C_A, C7_00770W_A, C7_00790W_A, C7_00910C_A, KEX1, C7_01000C_A, MSC3, C7_01150W_A, C7_01170C_A, C7_01230C_A, C7_01320W_A, C7_01430C_A, C7_01480W_A, C7_01490W_A, C7_01570C_A, C7_01600W_A,
C7_01610W_A, C7_01650W_A, C7_01710W_A, C7_01740C_A, MCP1, NSL1, C7_01930C_A, C7_01960W_A, C7_02170C_A, C7_02190W_A, C7_02220C_A, C7_02420C_A, C7_02450W_A, C7_02470C_A, LSM4, C7_02530C_A, C7_02600C_A, C7_02610C_A, C7_02630W_A, C7_02670W_A, C7_02780W_A, SAP190, C7_03140W_A, C7_03200C_A, C7_03230C_A,
C7_03240W_A, C7_03260C_A, C7_03350C_A, C7_03370C_A, C7_03410C_A, C7_03480W_A, C7_03560W_A, C7_03620C_A, C7_03640C_A, C7_03650W_A, C7_03660C_A, C7_03730C_A, C7_03780C_A, C7_03830C_A, C7_03840W_A, C7_03980W_A, C7_04000W_A, SSQ1, C7_04090C_A, C7_04170W_A, C7_04210C_A, C7_04240C_A, C7_04280C_A, C7_04310C_A, C7_04340C_A,
CAF16, CAN1, CAN2, CAN3, CAP1, CAP4, CAR2, CAS5, CAT8, CBF1, CBP1, CBR1, CCC2, CCE1, CCN1, CCT6, CDC10, CDC14, CDC19, CDC20, CDC24, CDC27, CDC28, CDC34, CDC4,
CDC45, CDC53, CDC55, CDC68, CDH1, CDL1, CDR11, CDR3, CDR4, CDS1, CET1, CFL1, CFL2, CFL4, CFL5, CGR1, CGT1, CHA1, CHC1, CHS1, CHS5, CHT1, CHT3, CIRT4B, CLB2,
CLC1, CMD1, CMK1, CNH1, COF1, COG4, COI1, COX11, COX15, COX17, COX4, COX6, COX7, CPA1, CPH2, CPR6, CPY1, CRG1, CRH11, CRH12, CRK1, CRM1, CRN1, CRP1, CRZ1,
CRZ2, CR_00040C_A, CR_00060C_A, CR_00090C_A, CR_00130C_A, CR_00280C_A, CR_00350W_A, CR_00370W_A, CR_00450C_A, CR_00600C_A, VHR1, CR_00690C_A, CR_00750C_A, CR_00880W_A, CR_00890C_A, CR_00910W_A, CAB3, CR_01090W_A, CR_01100C_A, TAF10, CR_01260W_A, CR_01320C_A, CR_01350C_A, NNF1, CR_01370C_A,
GPI15, CR_01440C_A, CR_01490C_A, CR_01770C_A, CR_01820W_A, CR_02060W_A, CR_02120C_A, FRK1, CR_02260C_A, CR_02300C_A, CR_02380C_A, CR_02390W_A, CR_02410W_A, CR_02460W_A, CR_02500W_A, CR_02510W_A, CR_02570C_A, CR_02620C_A, CR_02670C_A, CR_02680W_A, CR_02770C_A, CR_02800C_A, ATG13, CR_02930W_A, CR_02940C_A,
CR_03000C_A, CR_03020C_A, DOM34, CR_03120W_A, CR_03130W_A, CR_03180W_A, CR_03250C_A, CR_03260W_A, CR_03330W_A, CR_03410W_A, CR_03470W_A, CR_03520C_A, CR_03620C_A, CR_03640C_A, CR_03710C_A, CR_03730C_A, CR_03870W_A, TAF12L, ARP5, CR_04220C_A, CR_04280C_A, CR_04350C_A, CR_04390C_A, CR_04450C_A, CR_04460C_A,
CR_04490C_A, CR_04600W_A, CR_04610C_A, CR_04650W_A, CR_04760C_A, CR_04770C_A, CR_04820W_A, CR_04860C_A, CR_05030W_A, SAP155, CR_05210W_A, CR_05360C_A, CR_05370W_A, CR_05440W_A, CR_05460W_A, CR_05540C_A, CR_05680C_A, CR_05700C_A, CR_05710C_A, MDM36, CR_05750W_A, CR_05800C_A, CR_05840W_A, CR_05880W_A, CR_05910W_A,
CR_05960W_A, CR_05970C_A, CR_05980W_A, CR_06010W_A, CR_06020W_A, CR_06060W_A, CR_06090W_A, CR_06140W_A, CR_06170W_A, CR_06290C_A, CR_06430W_A, HRD1, CR_06570C_A, ICE2, CR_06650C_A, CR_06690C_A, CR_06780W_A, CR_06820W_A, CR_07120C_A, CR_07140C_A, CR_07160C_A, CR_07170W_A, CR_07230W_A, CR_07340C_A, CR_07350W_A,
CR_07370W_A, CR_07460C_A, CR_07480W_A, CR_07570W_A, CR_07760W_A, CR_07830C_A, CR_07840C_A, CR_07850W_A, CR_08000C_A, CR_08050C_A, CR_08130W_A, CR_08290W_A, CR_08300C_A, CR_08350W_A, CR_08420W_A, CR_08430W_A, CR_08480C_A, CR_08640C_A, CR_08650C_A, CR_08710W_A, CR_08830W_A, CR_08930C_A, CR_08980C_A, CR_09010C_A, CR_09140C_A,
CR_09150W_A, CR_09230C_A, CR_09330C_A, UBC7, CR_09410W_A, CR_09460C_A, CR_09490W_A, CR_09500C_A, CR_09510C_A, CR_09530C_A, CR_09590W_A, CR_09610C_A, CR_09620C_A, CR_09750C_A, CR_09990W_A, CR_10020C_A, CR_10040W_A, CR_10060W_A, CR_10130W_A, CR_10230W_A, CR_10290C_A, VPS3, CR_10600C_A, BPL1, CR_10800C_A,
SMD1, CSA1, CSC25, CSH3, CSP37, CST20, CTA1, CTA2, CTA24, CTA26, CTA4, CTA6, CTA7, CTA9, CTM1, CTP1, CTR1, CUP5, CUP9, CWH41, CWH43, CWH8, CWT1, CYB5, CYC1,
CYM1, CYP1, CYR1, CYT1, CYT2, CZF1, DAC1, DAD3, DAG7, DAK2, DAL5, DAL9, DAO2, DAP1, DAP2, DBF2, DCP2, DCR1, DCW1, DED81, DEF1, DES1, DFG16, DFG5, DIP5,
DIT1, DLD1, DLD2, DNM1, DOG1, DOT5, DOT6, DPM3, DQD1, DRE2, DSE1, DSL1, DUG3, DUN1, DUO1, EAF6, EAF7, EAP1, EBP7, ECM14, ECM15, ECM17, ECM21, ECM22, ECM29,
ECM331, ECM38, ECM4, ECM42, ECM7, EDC3, EFB1, EFG1, EMC9, EMP46, EMP70, END3, ENO1, EPL1, ERG1, ERG10, ERG11, ERG13, ERG24, ERG251, ERG26, ERG28, ERG3, ERG4, ERG5,
ERG6, ERG7, ERG8, ERG9, ERV1, ERV25, ERV29, ERV46, ESA1, EXM2, EXO70, EXO84, FAA4, FBA1, FBP1, FCR1, FCY2, FCY21, FCY23, FEN12, FET3, FET31, FET34, FET99, FGR10,
FGR13, FGR14, FGR23, FGR28, FGR29, FGR3, FGR32, FGR34, FGR41, FKH2, FLO8, FLU1, FMT1, FOL1, FPG1, FRE10, FRE3, FRP1, FRP2, FRP6, FTH1, FTR1, FUM12, FUN31, FUS1,
FZO1, GAC2, GAL1, GAL10, GAL4, GAL7, GAP1, GAP5, GAT1, GBP2, GCN4, GCV1, GCV2, GCV3, GCY1, GDB1, GDH3, GDT1, GEA2, GEF2, GIS2, GIT1, GIT3, GLC3, GLE2,
GLK1, GLK4, GLN1, GLN3, GLO3, GNP1, GOA1, GOR1, GPA2, GPD1, GPH1, GPI1, GPI19, GPM1, GPM2, GPX2, GRP2, GRR1, GRX3, GSL2, GSP1, GST2, GSY1, GUT2, GVP36,
GWT1, GYP1, GYP2, GYP7, GYP8, HAL21, HAL22, HAM1, HAP31, HAP41, HAP42, HAP43, HAP5, HAT2, HBR2, HDA1, HEM13, HEM14, HEM15, HET1, HEX3, HFL2, HGH1, HGT19, HGT20,
HGT3, HGT5, HGT6, HGT7, HGT8, HHF22, HHO1, HHT1, HHT2, HHT21, HIP1, HIR1, HIS4, HIS5, HIS7, HMO1, HMS1, HNM1, BIO5, HNT2, HOF1, HOG1, HOM2, HOM3, HOM6,
HOS1, HOS2, HOS3, HPA2, HRK1, HRQ2, HRR25, HRT2, HSE1, HSK3, HSL1, HSM3, HSP104, HSP12, HSP21, HSP60, HSP70, HSP78, HSP90, HST2, HST7, HSX11, HTA1, HTA2, HTA3,
HTB1, HXK2, HYM1, HYR3, HYR4, HYU1, IAH1, IDI1, IDP1, IFE2, IFF3, IFF4, IFF5, IFF9, IFG3, IFK2, IFM1, IFU5, ILS1, ILV1, ILV2, ILV3, ILV6, IMG2, INN1,
INO1, INT1, IPK1, IPP1, IQG1, IRO1, ITR1, JAB1, KAR2, KIN2, KIN3, KIP1, KIP2, KIS1, KSR1, KTR2, LAB5, LAP3, LAP4, LAP41, LEA1, LEM3, LEU1, LEU4, LEU42,
LHS1, LIP8, LMO1, LPI9, LPT1, LRG1, LTE1, LYS1, LYS12, LYS142, LYS2, LYS22, LYS4, LYS9, MAE1, MAF1, MAS2, MBP1, MCA1, MCM1, MSC7, MCT1, MDH1, MDH1-1, MDH1-3,
MDJ2, MDL1, MED11, MED16, MED20, MED21, MED3, MED8, MED9, MEP1, MEP2, MES1, MET1, MET10, MET13, MET14, MET15, MET16, MET2, MET28, MET4, MET6, MGE1, MHP1, MIF2,
MIG1, MIS11, MIT1, MKK2, MLP1, MNL1, MNN1, MNN10, MNN21, MNN22, MNN24, MNN4, MNR2, MNT3, MOB1, MOH1, MP65, MPH1, MRP8, MRPL8, MRR1, MRR2, MRS2, MRS4, MSB2,
MSF1, MSH2, MSK1, MSN4, MSN5, MSS11, MSW1, MTW1, MUC1, MUM2, MUQ1, MVB12, MYO5, NAG6, NAM2, NAT2, NAT4, NAT5, NBN1, NBP2, NBP35, NCB2, NCE102, NCP1, NDE1,
NHP6A, NHX1, NIF3, NIP1, NIT3, NMD5, NMT1, NOT3, NPL6, NPR1, NPR2, NPT1, NRG1, NSP1, NTH1, NUF2, NUO1, NUP, NUP60, NUP84, OBPA, OFD1, OLE1, OPI1, OPI3,
OPT1, OPT2, OPT3, OPT4, OPT6, OPT7, OPT8, ORF298, OSH3, OSM1, OST1, OXR1, PAD1, PAM18, PAN1, PAN3, PAP1, PBP2, PCD1, PCK1, PCL1, PCL2, PCL5, PCL7, PCT1,
PDA1, PDB1, PDC11, PDE1, PDK2, PDR16, PDR6, PDX3, PEP12, PEP7, PEP8, PEX12, PEX14, PEX2, PEX5, PEX7, PFK1, PFK2, PGA10, PGA13, PGA18, PGA23, PGA25, PGA38, PGA4,
PGA43, PGA45, PGA49, PGA52, PGA53, PGA54, PGA56, PGA57, PGA59, PGA6, PGA62, PGA7, PGI1, PGK1, PGM2, PHM7, PHO112, PHO113, PHO114, PHO4, PHO81, PHO86, PHO87, PHO88, PHR2,
PHR3, PIKA, PIKALPHA, PIM1, PIN4, PKC1, PKH3, PLB1, PLB3, PLB4.5, PMC1, PMT4, PMT6, PNG2, POL30, POL93, POP2, POS5, POT1-2, PPG1, PPH21, PPS1, PPZ1, PR26, PRB1,
PRD1, PRI2, PRK1, PRO1, PRO2, PRO3, PRP13, PRR2, PRS, PST2, PTC4, PTC5, PTC6, PTC7, PTC8, PTP2, PTR22, PUF3, PUP2, PXA1, PYC2, QCR8, QCR9, QDR1, QDR3,
RAD1, RAD14, RAD2, RAD3, RAD32, RAD52, RAD6, RAM1, RAS1, RAV2, RBF1, RBR3, RBT1, RBT5, RCE1, RFC3, RCH1, RCK2, REG1, REP1, RER2, RET2, RFC2, RFG1, RGA2,
RGT1, RHD1, RHD2, RHO3, RIB1, RIB3, RIB5, RIM11, RIM13, RIM15, RIM8, RIM9, RLM1, RME1, RNH1, RNH35, RNR21, RNR22, ROB1, ROD1, ROM2, ROT2, RPB4, RPD3, RPD31,
RPL10A, RPL15A, RPL17B, RPL19A, RPL20B, RPL24A, RPL28, RPL40B, RPL43A, RPL5, RPM2, RPN5, RPN6, RPN7, RPN8, RPO21, RPP0, RPP1B, RPP2A, RPP2B, RPS18, RPS20, RPS24, RPS25B, RPS6A,
RPS8A, RPS9B, RPT4, RPT5, RPT6, RRD1, RSN1, RSP5, RSR1, RTA2, RTA3, RTA4, RTS1, RVB2, RVS162, RVS167, RXT3, SAC6, SAH1, SAM4, SAM51, SAP10, SAP6, SAP9, SBA1,
SBP1, SCO1, SCP1, SCR1, SCS7, SCT1, SCT2, SCW11, SDH12, SDS22, SDS24, SEC1, SEC10, SEC12, SEC13, SEC15, SEC20, SEC23, SEC26, SEC27, SEC3, SEC4, SEC5, SEC6, SEC61,
SEC65, SEC7, SEC72, SEC8, SEC9, SEF1, SEO1, SER1, SER2, SER33, SFL1, SFL2, SFP1, SGS1, SHA3, SHE9, SHM1, SHM2, SHP1, SIS1, SIT1, SIT4, SIW14, SKI2, SKN2,
SKO1, SLA1, SLA2, SLD1, KER1, SLR1, SMF12, SMF3, SMX4, SNF1, SNF2, SNF4, SNF5, SNG4, SNO1, SNZ1, SOD6, SOH1, SOU1, SPC2, SPC34, SPF1, SPO7, SPO75, SPT14,
SPT23, SPT3, SPT5, SPT6, SPT7, SRB8, SRD1, SRO77, SRP101, SRR1, SRV2, SSC1, SSK2, SSN3, SSN6, SSO2, SSP96, SSU1, SSY1, SSY5, SSZ1, STB3, STE24, STF2, STI1,
STP1, STP4, STR2, STT3, STV1, SUB2, SUC1, SUL2, SUN41, SUR2, SUR7, SUT1, SWD1, SWE1, SWI1, SWR1, SYG1, SYN8, SYS1, SYS3, TAF14, TAF4, TAF60, TDH3, TEA1,
TEC1, TEP1, TFC4, TFG1, TFP1, TFS1, TGL99, THI13, THI6, THR1, THR4, THS1, TIM10, TIM12, TIM13, TIM17, TIM54, TIP1, TIP20, TIP41, TLG2, TLO1, TLO10, TLO11, TLO13,
TLO16, TLO34, TLO4, TLO5, TLO7, TLO8, TLO9, TNA1, TOA2, TOK1, TOM40, TOP2, TOS1, TPD3, TPI1, TPK2, TPO3, TPO4, TPS1, TPS2, TPS3, TRP4, TRP5, TRS20, TRS33,
TSC2, TUB4, TYE7, TYR1, TYS1, UBI3, UBP13, UBR1, UCF1, UEC1, UFE1, UGA3, UGA33, UGP1, UGT51C1, ULP2, UME1, UPC2, URA1, URA4, USO1, USO5, VAC7, VAC8, VAM3,
VAN1, VAS1, VID21, VID27, VMA11, VMA13, VMA2, VMA4, VMA5, VMA7, VMA8, VPH1, VPS11, VPS13, VPS2, VPS20, VPS24, VPS28, VPS35, VPS36, VPS4, VPS51, VPS70, VPS8, VRP1,
VTC3, VTC4, VTI1, WAL1, WH11, WHI3, WOR1, WOR4, XKS1, XYL2, YAF9, YAH1, YAK1, YCK2, YCP4, YDC1, YFH1, YHB1, YHB4, YHM1, YME1, YOR1, YPS7, YPT31, YPT72,
YSA1, YST1, YTA6, YTH1, YUH2, YVC1, YWP1, ZCF1, ZCF15, ZCF18, ZCF20, ZCF21, ZCF27, ZCF29, ZCF6, ZCF7, ZDS1, ZRT2, ZSF1, ZUO1, tD(GUC)5, tE(UUC)1, tR(UCU)4

RNA-seq analysis - WT vs TF Deletion (indirect evidence; PMID 33168610). Strain SN250. Condition: Overnight cultures were 1:50 diluted into YPD medium. After incubation at 30°C for 4 h, cells were treated with 125 ng/ml of caspofungin for 2 h, harvested, and stored at −80°C. Transcription factor gene deletion. Genes positively regulated (1935):
AAF1, AAT1, ABG1, ABP1, ABZ1, ACB1, ADAEC, ADH1, ADH2, ADH5, ADK1, ADR1, AFT2, AGE2, AGO1, AGP2, AGP3, AHA1, AHP1, AHP2, AKR1, ALD6, ALG1, ALG5, ALG7,
ALG8, ALK8, ALS1, ALT1, AMN1, AMS1, ANB1, APL4, APT1, ARC15, ARC18, ARC19, ARC40, ARE2, ARF3, ARG1, ARG3, ARG8, ARG83, ARL1, ARO1, ARO10, ARO2, ARO9, ARP2,
ARP3, ARR3, ASE1, ASF1, ASG1, ASK1, ATF1, ATG1, ATG15, ATM1, ATO2, ATP14, ATP16, ATP17, ATP18, ATP2, ATP5, ATX1, AUR1, AVT7, AXL1, AXL2, BAT21, BCY1, BDF1,
BEM1, BEM3, BFR1, BGL2, BIO32, BLP1, BMT4, BMT5, BMT6, BMT7, BRG1, BRN1, BTA1, BUB1, BUB3, BUD14, BUD2, BUD7, BUL1, BZZ1, C1_00030C_A, C1_00270W_A, C1_00760W_A, GAC1, C1_01220C_A,
C1_01710W_A, C1_01930W_A, C1_02270C_A, C1_02370C_A, C1_02380C_A, C1_02510W_A, C1_03460C_A, C1_03620C_A, C1_03870C_A, IFD1, C1_04180W_A, C1_04340C_A, C1_04460C_A, C1_04470C_A, C1_04590W_A, C1_05160C_A, C1_06000W_A, C1_06480C_A, C1_06620C_A, C1_07980C_A, MNN47, C1_09210C_A, C1_09610W_A, C1_09770W_A, C1_09780C_A,
C1_09910C_A, C1_09980C_A, C1_10240C_A, C1_10350C_A, C1_10500W_A, C1_10580C_A, C1_11080W_A, C1_11100W_A, C1_11260C_A, C1_11270W_A, C1_11730W_A, CWP419, C1_12140W_A, C1_13240W_A, C2_00180C_A, C2_00220C_A, C2_00290W_A, C2_00390C_A, C2_00420W_A, RSC58, C2_00600C_A, C2_00630C_A, C2_00740C_A, C2_00750W_A, C2_00770W_A,
C2_00940W_A, C2_01040W_A, C2_01250W_A, C2_01340W_A, NRI1, ENT2, C2_01500W_A, C2_01540W_A, C2_01570W_A, C2_01630W_A, C2_01650W_A, C2_01660C_A, C2_01680C_A, C2_01730W_A, C2_01750C_A, C2_01860C_A, C2_01900C_A, C2_01920C_A, C2_01930C_A, C2_02000W_A, C2_02040W_A, C2_02220C_A, C2_02260W_A, C2_02410W_A, C2_02490C_A,
SDH8, BNA32, C2_02650C_A, C2_02660W_A, C2_02670C_A, MUD2, C2_02800W_A, C2_02870W_A, ERI1, C2_02910W_A, C2_02920W_A, BNA31, C2_03260W_A, C2_03290W_A, C2_03340W_A, C2_03460C_A, C2_03490C_A, C2_03570C_A, C2_03800C_A, C2_03900C_A, SNF6, C2_03970W_A, C2_04100W_A, C2_04130W_A, C2_04160W_A,
RIM111, C2_04340C_A, C2_04480W_A, C2_04490W_A, C2_04620W_A, C2_04740C_A, C2_04750W_A, C2_04850C_A, C2_05020W_A, C2_05040C_A, C2_05130W_A, C2_05290C_A, C2_05330C_A, C2_05350C_A, C2_05480C_A, C2_05530C_A, ECS2, C2_05560W_A, C2_05580W_A, C2_05640W_A, C2_05770W_A, C2_05800C_A, C2_05870W_A, C2_05980C_A, C2_06040C_A,
PPX1, C2_06320W_A, C2_06490W_A, C2_06510W_A, C2_06560W_A, C2_06570C_A, SKY2, C2_06630C_A, C2_06710W_A, C2_06740W_A, C2_07080C_A, SNF12, C2_07140W_A, C2_07200W_A, C2_07220W_A, C2_07420W_A, NAM8, C2_07650C_A, C2_07760W_A, C2_07860W_A, C2_07980W_A, C2_08020C_A, C2_08030W_A, C2_08160C_A, C2_08170W_A,
C2_08330W_A, C2_08390W_A, C2_08420W_A, C2_08450W_A, C2_08510W_A, C2_08580W_A, C2_08620W_A, C2_08630C_A, C2_08720W_A, C2_08740W_A, IRF1, C2_08900W_A, C2_08910C_A, C2_08920W_A, C2_08950W_A, C2_08960C_A, C2_08990C_A, C2_09040W_A, C2_09050C_A, C2_09100C_A, C2_09240C_A, C2_09250W_A, C2_09600C_A, C2_09630C_A, C2_09670C_A,
C2_09680W_A, C2_09710C_A, C2_09760W_A, C2_09780C_A, C2_09820W_A, C2_09830C_A, C2_09870W_A, C2_09960W_A, C2_09970C_A, C2_09980W_A, C2_10010C_A, C2_10020C_A, C2_10120W_A, ECS1, C2_10160W_A, C2_10200W_A, C2_10470C_A, C2_10600W_A, C2_10680W_A, C2_10700C_A, C2_10720C_A, C3_00050C_A, C3_00130C_A, C3_00230C_A, C3_00360W_A,
C3_00470W_A, C3_00520W_A, C3_00610W_A, C3_00620C_A, C3_00990C_A, C3_01090W_A, C3_01130C_A, C3_01150C_A, C3_01180C_A, C3_01190C_A, C3_01210C_A, C3_01260C_A, C3_01420C_A, C3_01510W_A, C3_01520C_A, C3_01620W_A, C3_01690W_A, C3_01800C_A, PAL1, C3_01970C_A, C3_02090C_A, C3_02120W_A, C3_02190C_A, C3_02360C_A, C3_02410C_A,
YSY6, C3_02570W_A, C3_02710W_A, C3_02770C_A, C3_02790W_A, C3_02920W_A, BET5, C3_03080W_A, C3_03210W_A, C3_03230C_A, C3_03370C_A, C3_03380W_A, C3_03440C_A, C3_03460C_A, C3_03740W_A, C3_04190W_A, C3_04260W_A, C3_04310C_A, C3_04420W_A, C3_04620C_A, C3_04630W_A, C3_04690C_A, NUS1, C3_04970C_A, C3_05090C_A,
C3_05120C_A, C3_05300C_A, RTK1, C3_05680W_A, C3_05790C_A, C3_05820W_A, C3_05880C_A, C3_05900W_A, HAL3, C3_05990C_A, C3_06040W_A, C3_06240C_A, C3_06280W_A, C3_06350W_A, C3_06410C_A, C3_06490W_A, C3_06550C_A, C3_06560W_A, C3_06610W_A, C3_06670C_A, C3_06680C_A, C3_06690C_A, C3_06730W_A, C3_06750W_A, TAF12,
C3_06860C_A, C3_06920W_A, C3_06990W_A, C3_07070C_A, C3_07110W_A, C3_07120W_A, C3_07140C_A, C3_07170C_A, DRS2, C3_07330W_A, C3_07430W_A, C3_07460W_A, EVP1, C3_07490W_A, C3_07540C_A, C3_07630C_A, C3_07760C_A, C3_07770C_A, C3_07840C_A, VMA6, C4_00030C_A, C4_00050W_A, C4_00060W_A, C4_00070C_A, C4_00080C_A,
C4_00100C_A, C4_00170W_A, C4_00190W_A, C4_00210W_A, C4_00230W_A, C4_00250W_A, C4_00260W_A, C4_00320C_A, C4_00330C_A, C4_00380W_A, C4_00390W_A, C4_00410W_A, C4_00420C_A, C4_00460C_A, C4_00470C_A, C4_00500W_A, C4_00530C_A, MMM1, C4_00590C_A, C4_00610W_A, C4_00640W_A, C4_00660W_A, C4_00680W_A, C4_00700C_A, C4_00710W_A,
C4_00730C_A, C4_00740W_A, C4_00770C_A, YPP1, C4_00800W_A, C4_00820W_A, C4_00840W_A, C4_00850C_A, C4_00860C_A, C4_00880W_A, C4_00910C_A, C4_00920C_A, C4_00940W_A, C4_00950C_A, SMF11, C4_01020C_A, C4_01090C_A, C4_01120C_A, C4_01130C_A, C4_01140C_A, C4_01230C_A, C4_01240C_A, C4_01280C_A, C4_01290W_A, C4_01300W_A,
